CROT (Homo sapiens): relations recorded in PathBank
The pairs below are inferred automatically from reactions and complexes. Any citations are for those, not for the pair itself.

CROT catalyses a step that precedes the step catalysed by SCP2 [PMID 2005, 1703300, 7829107, 8656081, 9245689, 10486279 and 8 more].